Ortholog: adenine deaminase
KEGG ortholog K01486
Symbol: ade
EC: 3.5.4.2

[Reactions catalysed]
* Adenine + H2O <=> Hypoxanthine + Ammonia (R01244)

[Pathways]
* Purine metabolism (map00230)
* Metabolic pathways (map01100)
* Nucleotide metabolism (map01232)

[Functional classification]
* Enzymes > 3. Hydrolases > 3.5  Acting on carbon-nitrogen bonds, other than peptide bonds > 3.5.4  In cyclic amidines > 3.5.4.2  adenine deaminase

[Genes in model organisms]
* Escherichia coli K-12 MG1655: adeD
* Bacillus subtilis subsp. subtilis 168: yerA, adeC

[Cross-references]
* COG: COG1001
* GO: 0000034

[References]
* Petersen C et al. The cryptic adenine deaminase gene of Escherichia coli. Silencing by the nucleoid-associated DNA-binding protein, H-NS, and activation by insertion elements. J Biol Chem 277:31373-80 (2002) doi:10.1074/jbc.M204268200
